MSL3
Organism: Homo sapiens

Complexes listed under this subunit:
- MSL3 x2 [PDB; PDB:3oa6, PDB:3ob9]